Data on one enzyme class from the literature (BRENDA)
Reaction: ferulic acid + CoA + ATP = feruloyl-CoA + products of ATP breakdown

Narbad, A.; Gasson, M.J. Metabolism of ferulic acid via vanillin using a novel CoA-dependent pathway in a newly isolated strain of Pseudomonas fluorescens (1998), Microbiology, 144, 1397-1405.
Organisms: Pseudomonas fluorescens, Pseudomonas fluorescens AN103
Natural substrates and products: ferulic acid + CoASH + ATP -> trans-feruloyl-CoA + products of ATP breakdown (enzyme is involved in ferulic acid metabolism, inducible enzyme) [Pseudomonas fluorescens, Pseudomonas fluorescens AN103]
Substrates and products: ferulic acid + CoASH + ATP -> trans-feruloyl-CoA + products of ATP breakdown [Pseudomonas fluorescens, Pseudomonas fluorescens AN103]
Metals and ions: Mg2+ (required) [Pseudomonas fluorescens]

Enzyme: EC 6.2.1.34: trans-feruloyl-CoA synthase.
Class: Ligases > Forming carbon-sulfur bonds > Acid-thiol ligases
Synonyms: trans-feruloyl-CoA synthetase, ferulate-CoA ligase
KEGG pathways: Biosynthesis of secondary metabolites; Phenylpropanoid biosynthesis
MetaCyc pathways: ferulate degradation; suberin monomers biosynthesis
BRENDA pathways: suberin monomers biosynthesis
Narbad 1998, Protein: AN103 [Pseudomonas fluorescens, Pseudomonas fluorescens AN103]